Organism: Brucella suis (strain ATCC 23445 / NCTC 10510)

Sub-pathway: L-isoleucine from 2-oxobutanoate
Step 2 of 4: Ketol-acid reductoisomerase (NADP(+)), gene ilvC (BSUIS_A1431), UniProt B0CHG8, EC 1.1.1.86
  (2R)-2,3-dihydroxy-3-methylbutanoate + NADP(+) = (2S)-2-acetolactate + NADPH + H(+) [RHEA:22068]
  (2R,3R)-2,3-dihydroxy-3-methylpentanoate + NADP(+) = (S)-2-ethyl-2-hydroxy-3-oxobutanoate + NADPH + H(+) [RHEA:13493]
  Cofactors: Mg(2+)
  Function: Involved in the biosynthesis of branched-chain amino acids (BCAA). Catalyzes an alkyl-migration followed by a ketol-acid reduction of (S)-2-acetolactate (S2AL) to yield (R)-2,3-dihydroxy-isovalerate. In the isomerase reaction, S2AL is rearranged via a Mg-dependent methyl migration to produce 3-hydroxy-3-methyl-2-ketobutyrate (HMKB). In the reductase reaction, this 2-ketoacid undergoes a metal-dependent reduction by NADPH to yield (R)-2,3-dihydroxy-isovalerate.
  Evidence for the pathway: by sequence model
Step 3 of 4: Dihydroxy-acid dehydratase, gene ilvD (BSUIS_A0103), UniProt B0CIL1, EC 4.2.1.9
  (2R)-2,3-dihydroxy-3-methylbutanoate => 3-methyl-2-oxobutanoate + H2O [RHEA:24809]
  (2R,3R)-2,3-dihydroxy-3-methylpentanoate => (S)-3-methyl-2-oxopentanoate + H2O [RHEA:27694]
  Cofactors: [2Fe-2S] cluster, Mg(2+)
  Evidence for the pathway: by sequence model

Pathway: L-isoleucine biosynthesis (amino-acid biosynthesis) in Brucella suis (strain ATCC 23445 / NCTC 10510).
